Synthetic pathway to compounds 1–6
Design and Synthesis of New Cholesterol-Conjugated 5-Fluorouracil: A Novel Potential Delivery System for Cancer Treatment. Awwad A. Radwan, et al. Molecules. 2014 Sep;19(9):13177-13187. PMC6271816, S1

Possible Homo sapiens genes, matched automatically to the figure's text: C1S, C1R, DCC, RB1CC1, C1QB, C1QC, C1QA
